# BRSK2 (BR serine/threonine kinase 2)

Organism: Homo sapiens
Source: iPTMnet

Substrates (phosphorylation sites) (7):
- BRSK2 (BR serine/threonine kinase 2): T174 (neXtProt); PMID 22798068
- CDC25C (cell division cycle 25C): S216 (HPRD); PMID 10557092, 11333986, 11551930, 20068231, 9278512, 9543386
- CDK16 (cyclin dependent kinase 16): S12 (neXtProt); S12 (UniProt); PMID 22798068
- MAPT (microtubule associated protein tau): S579 (neXtProt); T529 (neXtProt); S579 (UniProt); T529 (UniProt); PMID 15705853, 17482548, 21985311, 15546861
- PAK1 (p21 (RAC1) activated kinase 1): T423 (neXtProt); T423 (UniProt); PMID 22669945, 10551809
- PRKAA1 (protein kinase AMP-activated catalytic subunit alpha 1): T183 (SIGNOR); PMID 21918180
- WEE1 (WEE1 G2 checkpoint kinase): S642 (HPRD); S642 (neXtProt); S642 (UniProt); PMID 15150265, 20026642
